Mitochondria contribute to LPS-induced MAPK activation via uncoupling protein UCP2 in macrophages
Mitochondria contribute to LPS-induced MAPK activation via uncoupling protein UCP2 in macrophages. Yalin Emre, et al. Biochem J. 2007 Mar 1;402(Pt 2):271-278. PMC1798432, Figure 8

(A) Recognition of LPS by TLR-4 activates JNK, p38 and ERK signalling pathways. Meanwhile, a ROS signalling pathway is set up. UCP2 is quickly down-regulated in response to LPS via the JNK and p38 pathways to increase mitochondrial ROS production. The mitochondrial part of this signal is regulated by UCP2, a physiological brake that has to be switched off in order to enhance mitochondrial ROS production. This mitochondrial ROS generation, as a feedback signal, stimulates the ERK and p38 pathways. In this way, mitochondria contribute to the macrophage inflammatory response. (B) Diagram showing the amplified signalling cascade responsible for the enhanced inflammatory state of Ucp2−/− macrophages.

Automatic matches of the figure's words to Homo sapiens gene names (unchecked): IFNG, TLR4, ATF2
